MNXR107656: reaction in the MetaNetX namespace

Reaction: 3-methoxyanthranilate + S-adenosyl-L-homocysteine + H(+) = 3-hydroxyanthranilate + S-adenosyl-L-methionine
Mass and charge balanced.
Compounds:
- 3-methoxyanthranilate (MNXM10059; chebi:20109), C8H8NO3, charge -1, SMILES COC1=CC=CC(C(=O)[O-])=C1N
- S-adenosyl-L-homocysteine (MNXM1102167; chebi:57856), C14H20N6O5S, charge 0, SMILES NC1=NC=NC2=C1N=CN2[C@@H]1O[C@H](CSCC[C@H]([NH3+])C(=O)[O-])[C@@H](O)[C@H]1O
- H(+) (MNXM1; mnx:PROTON), H, charge 1, SMILES [H+]
- 3-hydroxyanthranilate (MNXM1108156; chebi:36559), C7H6NO3, charge -1, SMILES NC1=C(C(=O)[O-])C=CC=C1O
- S-adenosyl-L-methionine (MNXM1363767; chebi:59789), C15H23N6O5S, charge 1, SMILES C[S+](CC[C@H]([NH3+])C(=O)[O-])C[C@H]1O[C@@H](N2C=NC3=C2N=CN=C3N)[C@H](O)[C@@H]1O
EC numbers: 2.1.1.-

The same reaction in each source database:
- KEGG R02671: 3-Hydroxyanthranilate + S-Adenosyl-L-methionine <=> 3-Methoxyanthranilate + S-Adenosyl-L-homocysteine
- ModelSEED rxn39351: S-Adenosyl-L-methionine + 3-Hydroxyanthranilate = S-Adenosyl-homocysteine + H+ + 3-Methoxyanthranilate
